Relations of Homo sapiens RN7SKP97 in Comparative Toxicogenomics Database, through Pathway Commons

RN7SKP97 is affected by N-Nitrosopyrrolidine [PMID 32234424].